# Ticlopidine Metabolism Pathway (SMP0000611, PW000587)

Organism: Homo sapiens
Category: Metabolite Pathway / Drug Metabolism

## Description
Ticlopidine, marketed as Ticlid, is an antiplatelet drug that targets the P2Y12 receptor of platelets. Ticlopidine is taken orally and is a prodrug that must be metabolically activated before it can be effective. It first enters the liver and enters the endoplasmic reticulum where it is metabolized to form the active metabolite. First, it is catalyzed by cytochromes P450 2C19, 2B6 and 1A2 into 2-oxoclopidogrel. Secondly, it is processed by cytochromes P450 2B6, 2C9, 2C19, 3A4, 3A5, and serum paraoxonase/arylesterase 1 into the active metabolite of clopidogrel. The active metabolite of clopidogrel then enters the blood stream, where it binds irreversibly to the P2Y purinoreceptor 12 on the surface of platelet cells, preventing ADP from binding to and activating it. Clopidogrel prevents the activation of the Gi protein associated with the P2Y12 receptor from inactivating adenylate cyclase in the platelet, leading to a buildup of cAMP. This cAMP then activates calcium efflux pumps, preventing calcium buildup in the platelet, which would cause activation, and later, aggregation.

## Steps
1. Ticlopidine => P2Y purinoceptor 12 (P2RY12); in Cell Membrane

## Proteins
P2Y purinoceptor 12 (P2RY12, Q9H244)

## Metabolites
Ticlopidine

## References
PMID 18520712, PMID 3304967, PMID 11196645, PMID 11104774, PMID 11502873